Automatic matches of the figure's words to Homo sapiens gene names (unchecked): JAK2, STAT3, LIF
Automatic matches of the figure's words to Mus musculus gene names (unchecked): Jak2, Stat3, Tip3, ras, Lif

Caption: Figure 1. Models of mechanical stretch activation of JAK kinases and STAT proteins. Conformational model. Mechanical stretch is postulated to induce conformational changes in the gp130 and AT1 receptors that expose binding sites for JAK2 kinases and Gαq proteins, respectively. It is unclear how or if gp130 dimerizes in order to allow JAK2 kinase cross-phosphorylation. The AT1 receptor acting as a stretch receptor will activate the RAS/MEK/ERK/p38 pathway leading to upregulation of the angiotensinogen gene. The transcription factor activated by p38 or ERK1/2 has not been identified. Paracrine model. Mechanical stretch initiates signal transducer association with receptors as in conformational model. Continued signaling after mechanical stretch exhaustion is performed by Ang II produced in response to stretch-activated AT1 receptors to give autocrine signaling as well as paracrine signaling. Ang II-activated cardiac fibroblasts produce IL-6 family cytokines that activate the canonical JAK-STAT pathway in cardiomyocytes via paracrine signaling thereby maintaining the post-mechanical stretch hypertrophic state.
Paper: The JAK-STAT pathway in hypertrophic stress signaling and genomic stress response. Michael A. Wagner, et al. JAKSTAT. 2012 Apr 1;1(2):131-141. PMC3670293, F1
Pathway figure: JAK-STAT pathway in hypertrophic stress signaling and genomic stress response
